Recon3D: Vitamin D metabolism
Organism: Homo sapiens
35 reactions and 6 genes.

1. Previtamin D3 Formation (PVD3)
   Cholesta-5,7-Dien-3Beta-Ol ⇌ Previtamin D3  (cytosol)
   Evidence: PMID 6281884
   Note: This reaction takes place in skin and needs UV 290-305. based on Vitamins, G.F.M. Ball,2004, Blackwell publishing, 1st ed (book) pg.194 IT

2. Lumisterol 3 Formation (LS3)
   Previtamin D3 ⇌ Lumisterol 3  (cytosol)
   Evidence: PMID 6281884
   Note: This reaction takes place in skin and needs UV 290-305. based on Vitamins, G.F.M. Ball,2004, Blackwell publishing, 1st ed (book) pg.194 IT

3. Tachysterol 3 Formation (TS3), EC 1.8.1.9
   Previtamin D3 ⇌ Tachysterol 3  (cytosol)
   Evidence: PMID 6281884
   Note: This reaction takes place in skin and needs UV 290-305. based on Vitamins, G.F.M. Ball,2004, Blackwell publishing, 1st ed (book) pg.194 IT

4. Vitamin D3 Formation (VD3)
   Previtamin D3 ⇌ Calciol  (cytosol)
   Evidence: PMID 8392061
   Note: This reaction takes place in skin and needs body temperature based on Vitamins, G.F.M. Ball,2004, Blackwell publishing, 1st ed (book) pg.194 IT

5. RE1303C, EC 1.11.1.7
   Oxygen + H+ + NADPH + Calciol → H2O + Calcidiol + NADP+  (cytosol)
   Evidence: PMID 7937829

6. RE1308 (RE1308C), EC 1.11.1.7
   Oxygen + H+ + Calcidiol + NADPH → H2O + NADP+ + 23S,25-Dihydroxyvitamin D3  (cytosol)
   Evidence: PMID 11012668

7. RE1309 (RE1309C), EC 1.11.1.7
   Oxygen + H+ + NADH + 23S,25-Dihydroxyvitamin D3 → H2O + NAD+ + 23S,25,26-Trihydroxyvitamin D3  (cytosol)
   Evidence: PMID 11012668

8. RE1310 (RE1310C), EC 3.4.24.16
   Oxygen + 23S,25,26-Trihydroxyvitamin D3 → Hydrogen Peroxide + 25-Hydroxyvitamin D3-26,23-Lactol  (cytosol)
   Evidence: PMID 11012668

9. RE1311 (RE1311C), EC 3.4.24.15
   Oxygen + 25-Hydroxyvitamin D3-26,23-Lactol → Hydrogen Peroxide + 25-Hydroxyvitamin D3-26,23-Lactone  (cytosol)
   Evidence: PMID 11012668

10. RE2240 (RE2240C), EC 1.14.13.126
   Oxygen + H+ + Calcidiol + NADPH → H2O + (24R)-24,25-Dihydroxycalciol + NADP+  (cytosol)
   Evidence: PMID 12466393, 12485911

11. Vitamin D3 24-Hydroxylase (HMR_2139), EC 1.14.13.126
   Oxygen + H+ + (24R)-24,25-Dihydroxycalciol + NADH → H2O + NAD+ + Calcitetrol  (cytosol)
   Genes: CYP24A1

12. HMR_2142, EC 1.14.13.-
   Oxygen + H+ + NADPH + Calcitetrol → 2 H2O + NADP+ + 24-Oxo-1Alpha,25-Dihydroxyvitamin D3  (cytosol)
   Genes: COQ6 or CYP2E1 or CYP4V2

13. RE2975 (RE2975C), EC 1.1.1.35
   Oxygen + H+ + NADPH + 24-Oxo-1Alpha,25-Dihydroxyvitamin D3 → H2O + NADP+ + 24-Oxo-1Alpha,23,25-Trihydroxyvitamin D3  (cytosol)
   Evidence: PMID 11012668

14. 1-Alpha Hydroxylation of 25-Hydroxy Vitamin D (25HVITD3c)
   Oxygen + H+ + Calcidiol + NADPH → H2O + NADP+ + Calcitriol  (cytosol)
   Genes: CYP27B1
   Evidence: PMID 15208365, 11158062, 19667168, 14585316
   Note: intestine has been shown to be aonther extra renal site for Vit D production. Vit D has potential to check malignancies in the caco-2 cells. 25-hydroxy D3 can also undergo oxidation to produce 1,23 di-hydroxyD3. subcellular localization is mentioned as both mitochondrial and cytosolic. 1,25-dihydroxy-vitamin D helps in maintaining normal epithemium, proliferation and growth and prevents colon cancer (PMID: 19667168, PMID: 14585316).

15. Vitamin D-25-Hydroxylase (D2) (VITD2Hm)
   Oxygen + H+ + NADPH + Vitamin D2 → H2O + NADP+ + 25-Hydroxyvitamin D2  (mitochondrion)
   Genes: CYP27A1
   Evidence: PMID 7690968
   Note: based on Vitamins, G.F.M. Ball,2004, Blackwell publishing, 1st ed (book) pg.196 IT

16. 24R-Vitamin D-25-Hydroxylase (D2) (24_25VITD2Hm)
   Oxygen + H+ + NADPH + 25-Hydroxyvitamin D2 → H2O + 24R,25-Dihyoxyvitamin D2 + NADP+  (mitochondrion)
   Genes: CYP24A1
   Evidence: PMID 15358094, 8266831
   Note: based on Vitamins, G.F.M. Ball,2004, Blackwell publishing, 1st ed (book) pg.196 IT

17. 1-Alpha-Vitamin D-24, 25-Hydroxylase (D2) (1a_24_25VITD2Hm)
   Oxygen + 24R,25-Dihyoxyvitamin D2 + H+ + NADPH → H2O + 1-Alpha,24R,25-Trihydroxyvitamin D2 + NADP+  (mitochondrion)
   Evidence: PMID 6974773

18. 1-Alpha-Vitamin D-25-Hydroxylase (D2) (25VITD2Hm)
   Oxygen + H+ + NADPH + 25-Hydroxyvitamin D2 → H2O + NADP+ + 1-Alpha,25-Dihydroxyvitamin D2  (mitochondrion)
   Genes: CYP27B1
   Evidence: PMID 14671156, 9333115
   Note: based on Vitamins, G.F.M. Ball,2004, Blackwell publishing, 1st ed (book) pg.196 IT

19. 1-Alpha, 24R, 25-Vitamin D-Hydroxylase (D2) (1a_25VITD2Hm)
   Oxygen + H+ + NADPH + 1-Alpha,25-Dihydroxyvitamin D2 → H2O + 1-Alpha,24R,25-Trihydroxyvitamin D2 + NADP+  (mitochondrion)
   Evidence: PMID 6974773

20. Vitamin D-25-Hydroxylase (D3) (VITD3Hm), EC 1.14.13.159
   Oxygen + H+ + NADPH + Calciol → H2O + NADP+ + Calcidiol  (mitochondrion)
   Genes: CYP27A1
   Evidence: PMID 7690968
   Note: based on Vitamins, G.F.M. Ball,2004, Blackwell publishing, 1st ed (book) pg.196 IT; RE1303M

21. 24R-Vitamin D-25-Hydroxylase (D3) (24_25VITD3Hm), EC 1.14.13.126
   Oxygen + H+ + NADPH + Calcidiol → H2O + NADP+ + (24R)-24,25-Dihydroxycalciol  (mitochondrion)
   Genes: CYP24A1
   Evidence: PMID 15358094, 8266831
   Note: based on Vitamins, G.F.M. Ball,2004, Blackwell publishing, 1st ed (book) pg.196 IT; RE2240M

22. 1-Alpha-Vitamin D-24, 25-Hydroxylase (D3) (1a_24_25VITD3Hm)
   Oxygen + H+ + NADPH + (24R)-24,25-Dihydroxycalciol → H2O + NADP+ + Calcitetrol  (mitochondrion)
   Evidence: PMID 15574355

23. HMR_2143, EC 1.14.13.-
   Oxygen + H+ + NADPH + Calcitetrol → 2 H2O + NADP+ + 24-Oxo-1Alpha,25-Dihydroxyvitamin D3  (mitochondrion)
   Genes: COQ6 or CYP2E1 or CYP4V2

24. RE2975 (RE2975M), EC 1.1.1.35
   Oxygen + H+ + NADPH + 24-Oxo-1Alpha,25-Dihydroxyvitamin D3 → H2O + NADP+ + 24-Oxo-1Alpha,23,25-Trihydroxyvitamin D3  (mitochondrion)
   Genes: CYP24A1
   Evidence: PMID 11012668

25. RE1309 (RE1309M), EC 3.4.24.16
   Oxygen + H+ + (24R)-24,25-Dihydroxycalciol + NADH → H2O + NAD+ + 23S,25,26-Trihydroxyvitamin D3  (mitochondrion)
   Genes: CYP24A1
   Evidence: PMID 11012668

26. RE1310 (RE1310M), EC 3.4.24.15
   Oxygen + 23S,25,26-Trihydroxyvitamin D3 → Hydrogen Peroxide + 25-Hydroxyvitamin D3-26,23-Lactol  (mitochondrion)
   Genes: CYP24A1
   Evidence: PMID 11012668

27. RE1311 (RE1311M), EC 5.3.99.5
   Oxygen + 25-Hydroxyvitamin D3-26,23-Lactol → Hydrogen Peroxide + 25-Hydroxyvitamin D3-26,23-Lactone  (mitochondrion)
   Genes: CYP24A1
   Evidence: PMID 11012668

28. Vitamin D3 24-Hydroxylase (HMR_2140), EC 1.14.13.126
   Oxygen + H+ + (24R)-24,25-Dihydroxycalciol + NADH → H2O + Calcitetrol + NAD+  (mitochondrion)
   Genes: CYP24A1

29. 1-Alpha-Vitamin D-25-Hydroxylase (D3) (25VITD3Hm)
   Oxygen + H+ + NADPH + Calcidiol → H2O + NADP+ + Calcitriol  (mitochondrion)
   Genes: CYP27B1
   Evidence: PMID 14671156, 9333115
   Note: based on Vitamins, G.F.M. Ball,2004, Blackwell publishing, 1st ed (book) pg.196 IT

30. 1-Alpha, 24R, 25-Vitamin D-Hydroxylase (D3) (1a_25VITD3Hm)
   Oxygen + H+ + NADPH + Calcitriol → H2O + NADP+ + Calcitetrol  (mitochondrion)
   Evidence: PMID 15574355

31. RE1308 (RE1308M), EC 1.11.1.7
   Oxygen + H+ + NADPH + Calcidiol → H2O + NADP+ + 23S,25-Dihydroxyvitamin D3  (mitochondrion)
   Genes: CYP24A1
   Evidence: PMID 11012668

32. HMR_2132, EC 1.14.13.-
   Oxygen + H+ + NADH + 23S,25-Dihydroxyvitamin D3 → H2O + NAD+ + 23S,25,26-Trihydroxyvitamin D3  (mitochondrion)
   Genes: COQ6 or CYP2E1 or CYP4V2
   Evidence: PMID 11012668

33. RE3144 (RE3144C), EC 2.3.1.16
   Oxygen + NADPH + 24,25,26,27-Tetranor-23-Oxo-Hydroxyvitamin D3 → H2O + NADP+ + Calcitroic Acid (D3)  (cytosol)
   Evidence: PMID 11012668

34. RE3144 (RE3144M)
   Oxygen + NADPH + 24,25,26,27-Tetranor-23-Oxo-Hydroxyvitamin D3 → H2O + NADP+ + Calcitroic Acid (D3)  (mitochondrion)
   Genes: CYP24A1
   Evidence: PMID 11012668

35. HMR 2114 (HMR_2114), EC 1.14.99.9
   Cholesta-5,7-Dien-3Beta-Ol → Calciol  (cytosol)